Automatic matches of the figure's words to Homo sapiens gene names (unchecked): CDH1, TLR2, TLR6, SOCS1, SOCS3, FOXP3

Caption: (A) TLR-ERK-mediated induction of retinoic acid metabolizing enzymes and IL-10. Activation of DCs through TLR2/6 ligands leads to ERK activation, which mediates induction of Raldh2. Thisresults in the conversion of retinal to retinoic acid (RA), which then exerts an autocrine effect on DCsvia RAR or RXR to induce SOSC3. This thensuppresses activation of p38 MAPK and pro-inflammatory cytokines. Furthermore, IL-10 and RA programDCs to induce T-regulatory cell responses and limit theinflammatory responses. (B) β-catenin signaling pathways in programming regulatory DCs. Activation of β-catenin pathway by E-cadherine, TLRs, or wnt-ligands in DCs promotes induction of anti-inflammatory factors such vitamin A, IL-10, and TGF-β that are critical for promoting T-regulatory cell response and limiting inflammatory responses.
Paper: Dendritic cell control of tolerogenic responses. Santhakumar Manicassamy, et al. Immunol Rev. ;241(1):206-227. PMC3094730, F2
Pathway figure: Dendritic cell control of tolerogenic responses
